Hormone ligand-binding receptors

Organism: Homo sapiens
Source: Reactome R-HSA-375281

Part of: Class A/1 (Rhodopsin-like receptors)

The class A (rhodopsin-like) GPCRs that bind to hormone ligands are annotated here. The hormones follicle-stimulating hormone (FSH), luteinizing hormone (LH), thyroid-stimulating hormone (TSH) and human chorionic gonadotrophin (hCG) are dimeric glycoproteins, sharing an identical alpha subunit and varying beta subunits. Their actions are mediated by the respective GPCRs, influencing reproductive processes and thyroid hormone release.
References, PMID: 11750726, 11917095, 11861490, 11943741

Steps (the source gives no order):

Step 1: GNRHR binds GNRHR peptide antagonists
Gonadotropin-releasing hormone (GNRH) is a naturally occurring decapeptide that modulates the hypothalamic-pituitary-gonadal axis. GNHR binding to GNRH receptors causes the release of luteinizing hormone (LH) and follicle-stimulating hormone (FSH), which, in turn, affect the downstream synthesis and release of the sex hormones testosterone, dihydrotestosterone, estrone, and estradiol.
GNRHR peptide antagonists antagonize the GNRHR and thus the action of GNRH (Beckers et al. 1995, Beckers et al. 1997). In men, the reduction in LH leads to rapid suppression of testosterone production in the testes; in women it leads to suppression of estradiol and progesterone production from the ovaries. GNRHR peptide antagonists are used in the treatment of prostate cancer (abarelix, degaralix) (Debruyne 2004, Van Poppel 2010, Sakai et al. 2015) or female infertility in assisted reproduction (cetrorelix, ganirelix) (Diedrich et al. 2001, Al-Inany et al. 2016).
Reaction: GNRHR [plasma membrane] + GNRHR peptide antagonists [extracellular region] → GNRHR:GNRHR peptide antagonists [plasma membrane]
Where:
  GNRHR peptide antagonists = any of SB-075 (1190), FE200486 (5585), R 3827 (1188), ganirelix (3877)
  GNRHR:GNRHR peptide antagonists = complex of GNRHR, GNRHR peptide antagonists
References, PMID: 27126581, 11679902, 7649152, 16985933, 9300077, 21188095, 25811175

Step 2: Follicle-stimulating hormone receptor can bind FSH
Follicle-stimulating hormone (FSH) is a dimeric glycoprotein hormone synthesized and secreted by gonadotropes in the anterior pituitary gland. FSH regulates the development, growth, pubertal maturation, and reproductive processes of the human body. The actions of FSH are mediated by the FSH receptor (Minegishi T et al, 1991), found in the ovaries, testes and uterus.
Once activated, the receptor mediates its action by coupling to the G protein alpha-s subunit (Timossi C et al, 2002), which activates adenylate cyclase and increases intracellular cAMP levels.
Reaction: Follitropin [extracellular region] + FSHR [plasma membrane] → FSHR:Follitropin [plasma membrane]
Where:
  Follitropin = complex of FSHB, CGA {glycosylated residue at 76, glycosylated residue at 102}
  FSHR:Follitropin = complex of Follitropin, FSHR
References, PMID: 12039074, 1709010
Leads on, in another pathway, to: ADORA2B:Ade-Rib binds heterometric G-protein Gs (in ADORA2B mediated anti-inflammatory cytokines production); Liganded Gs-activating GPCRs bind inactive heterotrimeric Gs (in G alpha (s) signalling events)

Step 3: GNRHR binds chemical antagonists
Gonadotropin-releasing hormone (GNRH) is a naturally occurring decapeptide that modulates the hypothalamic-pituitary-gonadal axis. GNHR binding to GNRH receptors causes the release of luteinizing hormone (LH) and follicle-stimulating hormone (FSH), which, in turn, affect the downstream synthesis and release of the sex hormones testosterone, dihydrotestosterone, estrone, and estradiol.
The non-peptide GNRHR antagonist drug elagolix (Chen et al. 2008) is indicated for the treatment of moderate to severe endometriosis pain (Lamb 2018, Surrey et al. 2018, Taylor et al. 2019). The non-peptide GNRHR antagonist drug relugolix (Miwa et al. 2011) is used in the treatment of prostate cancer in men (Shore et al. 2020) and uterine fibroids in women (Barra et al. 2019). Linzagolix is a new non-peptide GNRHR antagonist under development for the treatment of uterine fibroids, endometriosis, and adenomyosis (Donnez & Donnez 2020, Donnez et al. 2020).
Reaction: GNRHR [plasma membrane] + GNRHR chemical antagonists [extracellular region] → GNRHR:GNRHR chemical antagonists [plasma membrane]
Where:
  GNRHR chemical antagonists = any of elagolix, relugolix, linzagolix
  elagolix = elagolix [Guide to Pharmacology:8362]
  relugolix = relugolix [Guide to Pharmacology:5586]
  linzagolix = Linzagolix [PubChem Compound:16656889]
  GNRHR:GNRHR chemical antagonists = complex of GNRHR, GNRHR chemical antagonists
References, PMID: 30194661, 31461087, 32505383, 31434540, 21657270, 32469183, 29889764, 19006286, 32507315

Step 4: GNRHR2 binds GNRH1,2
Luteinizing hormone releasing hormone (LHRH, also termed gonadotropin releasing hormone GNRH), is a decapeptide involved in the control of human reproduction. There are two genes, LHRH I and II which encode two hormones (Seeburg & Adelman 1984, White et al. 1998). They are produced by hypothalamic neurones and mediates the release of luteinizing hormone (LH) and follicle stimulating hormone (FSH) from gonadotropic cells in the anterior pituitary. Their effects are mediated by binding to the gonadotropin-releasing hormone receptor 2 (GNRHR2) (Faurholm et al. 2001) which couples with the G protein alpha-q/11 subunit.
Reaction: GNRHR2 [plasma membrane] + GNRH1,2 [extracellular region] → GNRHR2:GNRH1,2 [plasma membrane]
Where:
  GNRH1,2 = any of GNRH1(24-33), GNRH2(24-33)
  GNRHR2:GNRH1,2 = complex of GNRHR2, GNRH1,2
References, PMID: 9419371, 11707068, 6090951

Step 5: GNRHR binds GNRH1,2
Luteinizing hormone releasing hormone (LHRH, also termed gonadotropin releasing hormone GnRH), is a decapeptide involved in the control of human reproduction. There are two genes, LHRH I and II which encode two hormones (Seeburg & Adelman 1984, White et al. 1998). They are produced by hypothalamic neurones and mediates the release of luteinizing hormone (LH) and follicle stimulating hormone (FSH) from gonadotropic cells in the anterior pituitary. Their effects are mediated by binding to the gonadotropin-releasing hormone receptor 1 (GNRHR) (Kakar et al. 1992) which couples with the G protein alpha-q/11 subunit.
Reaction: GNRHR [plasma membrane] + GNRH1,2 [extracellular region] → GNRHR:GNRH1,2 [plasma membrane]
Where:
  GNRHR:GNRH1,2 = complex of GNRHR, GNRH1,2
References, PMID: 9419371, 1333190, 6090951
Leads on, in another pathway, to: Liganded Gq-activating GPCRs bind inactive heterotrimeric Gq (in G alpha (q) signalling events)

Step 6: TSHR binds TSH/Thyrostimulin
Thyroid-stimulating hormone (TSH, thyrotropin) binds thyrotropin receptor (TSHR) on the basolateral membrane of thyroid cells (Nagayama Y et al., 1989). The mature TSHR can be either a single chain peptide or a dimer of two subunits linked by disulfide bridges that also exist in the single chain form. In many scores of experiments, the proportion of single-chain TSHR on the cell surface persists in the 30–50% range (reviewed by Rapoport & McLachlan, 2015). As the boundaries of the subunits are unclear we use the single chain form of TSHR. TSH is a dimeric glycoprotein synthesized and secreted by thyrotrope cells in the anterior pituitary gland. TSH regulates the endocrine function of the thyroid gland, mediating the release of the hormones thyroxine (T4) and triiodothyronine (T3). Thyrostimulin is a dimer of Glycoprotein hormone alpha-2 (GPHA2) and Glycoprotein hormone beta-5(GPHB5), comprising the fifth glycoprotein hormone (Nakabayashi et al., 2002), a more potent ligand for the TSH receptor than TSH which has a wider tissue distribution (Huang et al., 2016).
Activation of TSHR leads to dissociation of G proteins into the G protein alpha-s (Gαs) and Gbetagamma (Gβγ) subunits, which in turn trigger several canonical signal transduction cascades. Gαs activates adenylate cyclase and increases intracellular cAMP levels, which ultimately affects the binding of transcription factors to genes expressing thyroid pathway enzymes (Allgeier A et al., 1994; reviewed in Jing & Zhang, 2022).
Mutations in TSHR can cause different phenotypes associated with hyperthyroidism (reviewed in Makkonen et al., 2024) and hypothyroidism (reviewed in Cassio et al., 2012). Defects in TSHR are also a cause of thyroid neoplasms (papillary and follicular cancers) (see, e.g., He et al., 2014; Tong et al., 2015). Finally, autoantibodies against TSHR are directly responsible for the pathogenesis and hyperthyroidism of Graves disease (reviewed in Lane et al., 2020). See also Stephenson et al. 2018 for a database of polymorphisms.
Reaction: Thyrotropin, Thyrostimulin [extracellular region] + TSHR [plasma membrane] → TSHR:Thyrotropin [plasma membrane]
Catalysed by: TSHR [plasma membrane], thyroid-stimulating hormone receptor activity
Where:
  Thyrotropin, Thyrostimulin = any of TSH, GPHA2:GPHB5
  TSH = complex of TSHB, CGA {glycosylated residue at 76, glycosylated residue at 102}
  GPHA2:GPHB5 = complex of GPHB5, GPHA2
  TSHR:Thyrotropin = complex of Thyrotropin, Thyrostimulin, TSHR
References, PMID: 32845332, 8188646, 2558651, 25303483, 26260781, 38194289, 26799472, 32111150, 27273257, 23154162, 36187113, 12045258
Leads on, in another pathway, to: ADORA2B:Ade-Rib binds heterometric G-protein Gs (in ADORA2B mediated anti-inflammatory cytokines production); Liganded Gs-activating GPCRs bind inactive heterotrimeric Gs (in G alpha (s) signalling events)

Step 7: GNRHR binds GNRHR peptide agonists
Gonadotropin-releasing hormone (GNRH) is a naturally occurring decapeptide that modulates the hypothalamic-pituitary-gonadal axis. GNHR binding to GNRH receptors causes the release of luteinizing hormone (LH) and follicle-stimulating hormone (FSH), which, in turn, affect the downstream synthesis and release of the sex hormones testosterone, dihydrotestosterone, estrone, and estradiol.
As full GNRHR peptide agonists, goserelin, histrelin, nafarelin (Nederpelt et al. 2016), leuprolide (Struthers et al. 2007), buserelin (Nederpelt et al. 2016b), and triptorelin (Beckers et al. 2001) bind to and initially activate downstream LH and FSH release; this initial spike in gonadotropin levels is responsible for some of the adverse effects associated with treatment (tumour flare in prostate cancer patients or pain and bleeding in women suffering from endometriosis). After 2-4 weeks of treatment, continuous stimulation of GNRHR results in feedback inhibition and significant downregulation of LH, FSH, and their corresponding downstream effects, producing a therapeutic benefit.
GNRHR agonists are primarily used to treat endometriosis and as palliative care for advanced/metastatic prostate cancer patients (Ferrero et al. 2018, Limonta & Manea 2013, Tzoupis et al. 2020). GNRHR agonists are also used to treat precocious puberty or to delay puberty in transgender youth (Shim et al. 2020, Cheuiche et al. 2021).
Reaction: GNRHR [plasma membrane] + GNRHR peptide agonists [extracellular region] → GNRHR:GNRHR peptide agonists [plasma membrane]
Where:
  GNRHR peptide agonists = any of CL 118532 (1177), HOE 766 (3860), TAP-144 (1175), goserelin (3879), histrelin (3884), nafarelin (3902)
  GNRHR:GNRHR peptide agonists = complex of GNRHR, GNRHR peptide agonists
References, PMID: 31309882, 33745030, 26398856, 11726197, 23290320, 26774084, 29946962, 17095587, 33301485

Step 8: Luteinizing hormone receptor can bind LH
Luteininzing hormone (LH, lutropin) is a dimeric glycoprotein synthesized in the anterior pituitary gland. It triggers ovulation in females and stimulates Leydig cell production of testosterone in males. It mediates its action by binding to the LH receptor (Minegishi T et al, 1990, Jia XC et al, 1991), which is found in the ovary, testes and uterus. The activated receptor couples to the G protein alpha-s subunit (Gilchrist RL et al, 1996) which activates adenylate cyclase and increases intracellular cAMP levels.
Reaction: LHCGR [plasma membrane] + glyco-Lutropin [extracellular region] → LH receptor:LH [plasma membrane]
Where:
  glyco-Lutropin = complex of LHB {glycosylated residue at 50}, CGA {glycosylated residue at 76, glycosylated residue at 102}
  LH receptor:LH = complex of LHCGR, glyco-Lutropin
References, PMID: 8702611, 1922095, 2244890
Leads on, in another pathway, to: ADORA2B:Ade-Rib binds heterometric G-protein Gs (in ADORA2B mediated anti-inflammatory cytokines production); Liganded Gs-activating GPCRs bind inactive heterotrimeric Gs (in G alpha (s) signalling events)

Members (23): 1175, 1177, 1188, 1190, 3860, 3877, 3879, 3884, 3902, 5585, CGA, FSHB, FSHR, GNRH1, GNRH2, GNRHR, GNRHR2, GPHA2, GPHB5, LHB, LHCGR, TSHB, TSHR